SynGO synapse annotation of Prkar2a
Organism: Mus musculus
Type: Gene Ontology causal activity model
Rationale: A PKA RII alpha knockout is used to study the role of RII alph in synaptic plasticity. In this mouse line, a reduction in LTP is observed in layer II/III of the visual cortex. The exact mechanism by which PKAs mediate LTP are unknown. In the hippocampus, PKA mediated phosphorylation of GluR1 is essential for AMPA receptor trafficking (Man et.al.), but it is unkown whether this is also required in LTP in the visual cortex.. Experimental description: RIIα knockout mice were generated on a 129 Sv/J background and bred on a C57BL/6 background (Burton et al., 1997). Experiments were performed blind to genotype. Genotypes were confirmed by PCR (Fig. 1A).
Gene products: Prkar2a

Annotated activities:
1. activity of Prkar2a [field potential recording, knockout: PMID 15255994]
   part of: modulation of chemical synaptic transmission (occurs in glutamatergic synapse (part of neocortex)) [PMID 15255994]